Agbl4 (MGI:MGI:1918244)
GO-CAM causal activity model. Organism: Mus musculus.

Annotated activities:
- Agbl4 acts causally upstream of or within negative regulation of cell population proliferation [PMID 29593216]
- Agbl4 acts causally upstream of or within retrograde axonal transport of mitochondrion (occurs in hippocampal neuron) [PMID 30420556]
- Agbl4 acts causally upstream of or within protein deglutamylation (occurs in cerebral cortex; input tubulin complex) [PMID 30420556]
- Agbl4 acts causally upstream of or within anterograde axonal transport of mitochondrion (occurs in hippocampal neuron) [PMID 30420556]
- Agbl4 acts causally upstream of or within protein deglutamylation (input PR:000050232; output PR:000050233) [PMID 29593216]
- Agbl4 acts causally upstream of or within axonal transport (occurs in cerebral cortex) [PMID 30420556]
- Agbl4 acts causally upstream of or within regulation of blastocyst development [PMID 29593216]
- Agbl4 acts causally upstream of or within positive regulation of ubiquitin-dependent protein catabolic process (input PR:000050232; output PR:000050233) [PMID 29593216]
- Agbl4 acts causally upstream of or within protein deglutamylation (occurs in hippocampal neuron; input tubulin complex) [PMID 30420556]
- Agbl4 acts causally upstream of or within central nervous system neuron development (occurs in cerebral cortex) [PMID 30420556]